Aspartate Metabolism (SMP0002302, PW002375)

Organism: Saccharomyces cerevisiae
Category: Metabolite Pathway / Metabolic

Summary:
Aspartate (also named as L-aspartic acid) is an α-amino acid that can be used for protein biosynthesis. Oxalacetic acid is produced from aspartic acid by mitochondrial aspartate aminotransferase, then oxalacetic acid is reduced to malic acid by malate dehydrogenase. Malic acid enters mitochondria through mitochondrial dicarboxylate transporter and forms oxalacetic acid by facilitation of malate dehydrogenase. In the final step, oxalacetic acid is catalyzed by mitochondrial aspartate aminotransferase to form aspartate.

Reactions:
1. Transport: L-Aspartic acid [Mitochondrial Matrix] => L-Aspartic acid [Cytosol]; transporter: Mitochondrial aspartate-glutamate transporter AGC1 (AGC1)
2. L-Aspartic acid + Oxoglutaric acid => Oxalacetic acid + L-Glutamic acid; catalyst: aspartate transaminase (AAT1); EC 2.6.1.1; in Cytosol
3. Oxalacetic acid + Hydrogen Ion + NADH => NAD + L-Malic acid; in Cytosol
4. Transport: L-Malic acid [Cytosol] => L-Malic acid [Mitochondrial Matrix]; transporter: Mitochondrial dicarboxylate transporter (DIC1)
5. NAD + L-Malic acid => Oxalacetic acid + Hydrogen Ion + NADH; catalyst: Malate dehydrogenase, mitochondrial (MDH2); in Cytosol
6. Oxalacetic acid + L-Glutamic acid => L-Aspartic acid + Oxoglutaric acid; catalyst: aspartate transaminase (AAT1); in Cytosol

Proteins:
Malate dehydrogenase, cytoplasmic (MDH2, P22133); Mitochondrial aspartate-glutamate transporter AGC1 (AGC1, Q12482); Mitochondrial dicarboxylate transporter (DIC1, Q06143); Aspartate aminotransferase, mitochondrial (AAT1, Q01802)

Metabolites:
Hydrogen Ion; L-Aspartic acid; L-Glutamic acid; L-Malic acid; NAD; NADH; Oxalacetic acid; Oxoglutaric acid

References:
PMID 14622413, PMID 14671011, PMID 15358789, PMID 1447211, PMID 1482685, PMID 8109175, PMID 8196765, PMID 9020177, PMID 9169871, PMID 24374639, PMID 1986231, PMID 8896265, PMID 9169874, PMID 9169875, PMID 9178508